Diuretics
Homo sapiens, Comparative Toxicogenomics Database, MeSH D004232

Diuretics results in increased expression of protein:
- REN (PMID 62162)

Effects on cell and tissue processes:
- [Acebutolol co-treated with Diuretics] results in decreased regulation of blood pressure, in Cardiovascular System (PMID 2859781)
- [Diuretics co-treated with Angiotensin-Converting Enzyme Inhibitors] results in decreased regulation of blood pressure, in Blood Vessels (PMID 2580183)
- [Diuretics co-treated with Minoxidil co-treated with Adrenergic beta-Antagonists] results in decreased regulation of blood pressure, in Cardiovascular System (PMID 2856769)
- Diuretics results in decreased regulation of blood pressure, in Cardiovascular System (PMID 2671617)
- Diuretics results in decreased regulation of blood pressure, in Arteries (PMID 21467553)
- Diuretics results in decreased regulation of blood pressure, in Blood Vessels (PMID 6125096)
- Phenylephrine inhibits the reaction [Diuretics results in decreased regulation of blood pressure], in Arteries (PMID 21467553)
- [Pindolol co-treated with Diuretics] results in decreased regulation of blood pressure, in Kidney, Blood Vessels (PMID 6125096)
- [Acebutolol co-treated with Diuretics] results in decreased regulation of heart rate, in Cardiovascular System (PMID 2859781)
